Enzyme: Transferred to 1.13.11.1
EC 1.13.1.1
Class: Oxidoreductases > Acting on single donors with incorporation of molecular oxygen (oxygenases)

Comment:
Transferred entry: Now EC 1.13.11.1, catechol 1,2-dioxygenase

History:
EC 1.13.1.1 created 1961 as EC 1.99.2.2, transferred 1965 to EC 1.13.1.1, deleted 1972
